Glucagon-like peptide 2
KEGG compound C16049
Also called: GLP-2

## Properties
  Sequence: His Ala Asp Gly Ser Phe Ser Asp Glu Met Asn Thr Ile Leu Asp Asn Leu Ala Ala Arg Asp Phe Ile Asn Trp Leu Ile Gln Thr Lys Ile Thr Asp
  Type: Peptide
  Organism: Homo sapiens

## Classification
  Bioactive peptides > Pancreatic peptides > Glucagon

## Cross-references
  PubChem: 47205359
  NIKKAJI: J2.796.894E
